EC 3.1.1.8: cholinesterase (BRENDA) (part 13 of 26)
Reaction: an acylcholine + H2O = choline + a carboxylate

Inhibitors (-) (continued):
- rivastigmine; Homo sapiens, Equus caballus [Groner 2007, Grigoryan 2008b, Darvesh 2008, Yoon 2013, Vinsova 2014, Kosak 2018, Ali 2017]
- rivastigmine (50% inhibition at 0.054 mM); Homo sapiens [Giacobini 2003]
- rivastigmine (50% inhibition at 37 nM); Homo sapiens [Luo 2005]
- rivastigmine (trade name: Exelon, carbamylates the enzyme); Homo sapiens [Bar-On 2002]
- Ro 02-0683 (progressive inhibitor); Homo sapiens [Reiner 1995]
- RP-3,3-dimethylbutyl-methylphosphonyl thiocholine (phosphonylates the enzyme, enzyme can be partially reactivated by 1-(2'-hydroxyiminomethyl-1'-pyridinium)-3-(4''-carbamoyl-1''-pyridinium)-2-oxapropane dichloride or 2-(hydroxyiminomethyl)-1-methylpyridinium iodide); Mus musculus [Kovarik 2004]
- RP-cycloheptyl-methylphosphonyl thiocholine (phosphonylates the enzyme, enzyme can be partially reactivated by 1-(2'-hydroxyiminomethyl-1'-pyridinium)-3-(4''-carbamoyl-1''-pyridinium)-2-oxapropane dichloride or 2-(hydroxyiminomethyl)-1-methylpyridinium iodide); Mus musculus [Kovarik 2004]
- RP-isopropyl methylphosphonyl thiocholine (phosphonylates the enzyme, enzyme can be partially reactivated by 1-(2'-hydroxyiminomethyl-1'-pyridinium)-3-(4''-carbamoyl-1''-pyridinium)-2-oxapropane dichloride or 2-(hydroxyiminomethyl)-1-methylpyridinium iodide); Mus musculus [Kovarik 2004]
- rutaecaerpine; Equus caballus [Loizzo 2008]
- rutin; Homo sapiens [Katalinic 2010]
- S-(3,3-dimethylbutyl) O,O-diethyl phosphorothioate; Berryteuthis magister, Todarodes pacificus [Rozengart 2017]
- S-DEPP (O,S-diethylphenylphosphonothioate, stereospecific inhibition kinetics and stereospecificity of the chiral nerve agent derivative O,S-diethylphenylphosphonothioate. Chemical modification by DEPP, a measurable amount of the enzyme-phosphonate adduct does not undergo aging. Pralidoxime, a common rescue agent, affects a modest recovery of eqBChE from treatment with S-DEPP. S-DEPP inhibition is practically irreversible. Kinetic analysis of S-DEPP with cholinesterases); Equus caballus [Mohammed 2017]
- saligcinnamide; Equus caballus [Loizzo 2008]
- salignarine-C (isolated from Sarcococca saligna); Equus caballus [Loizzo 2008]
- salignenamide A; Equus caballus [Loizzo 2008]
- salignenamide D; Equus caballus [Loizzo 2008]
- salignenamide E; Equus caballus [Loizzo 2008]
- salignenamide F; Equus caballus [Loizzo 2008]
- Salvia officinalis essential oil (organic fertilizer, 66.3% inhibition); Equus caballus [Orhan 2008c]
- Salvia sclarea essential oil (chemical fertilizer, 45.1% inhibition; organic fertilizer, 76.0% inhibition); Equus caballus [Orhan 2008c]
- sarcorine; Equus caballus [Loizzo 2008]
- sarcovagenine-C (isolated from Sarcococca saligna); Equus caballus [Loizzo 2008]
- sarin; Equus caballus, Homo sapiens, Oryza sativa [Brown 1981, Bajgar 2007, Jun 2008, Mohammed 2017, Corbin 2018, Zorbaz 2018]
- sarin (a methylfluorophosphonate, enzyme reactivation by oximes, overview); Homo sapiens [Bartling 2007]
- sarsalignenone; Equus caballus [Loizzo 2008]
- sarsalignone; Equus caballus [Loizzo 2008]
- Satureja cuneifolia essential oil (organic fertilizer, 98.4% inhibition); Equus caballus [Orhan 2008c]
- Scopolamine (competitive); Pseudomonas aeruginosa [Nagasawa 1976]
- scopoletin (73.5% inhibition at 1 mM); Equus caballus [Orhan 2008b]
- serine (selective ChE inhibitor, 93.1-99.2% inhibition at 0.0005 mM); Palaemon serratus [Frasco 2010]
- sertraline (mixed-type inhibition); Homo sapiens [Ahmed 2008]
- sevin; Equus caballus [Zdrazilova 2006]
- silibinin (51.4% inhibition at 1 mM); Homo sapiens [Orhan 2008a]
- silymarin (43.2% inhibition at 1 mM); Homo sapiens [Orhan 2008a]
- simvastatin; Equus caballus [Chiou 2005]
- simvastatin (reversible mixed-type inhibition); Equus caballus [Zhan 2005]
- slavin A (isolated from Salvia santolinifolia); Equus caballus [Loizzo 2008]
- slavin B (isolated from Salvia santolinifolia); Equus caballus [Loizzo 2008]
- Sodium fluoride; Homo sapiens [Primo-Parmo 1997]
- soman; Equus caballus, Oryza sativa [Mohammed 2017, Corbin 2018]
- soman (a methylfluorophosphonate, enzyme reactivation by oximes, overview); Homo sapiens [Bartling 2007]
- SP-3,3-dimethylbutyl-methylphosphonyl thiocholine (phosphonylates the enzyme, enzyme can be reactivated by 1-(2'-hydroxyiminomethyl-1'-pyridinium)-3-(4''-carbamoyl-1''-pyridinium)-2-oxapropane dichloride or 2-(hydroxyiminomethyl)-1-methylpyridinium iodide); Mus musculus [Kovarik 2004]
- SP-cycloheptyl-methylphosphonyl thiocholine (phosphonylates the enzyme, enzyme can be partially reactivated by 1-(2'-hydroxyiminomethyl-1'-pyridinium)-3-(4''-carbamoyl-1''-pyridinium)-2-oxapropane dichloride or 2-(hydroxyiminomethyl)-1-methylpyridinium iodide); Mus musculus [Kovarik 2004]
- SP-isopropyl methylphosphonyl thiocholine (phosphonylates the enzyme, enzyme can be partially reactivated by 1-(2'-hydroxyiminomethyl-1'-pyridinium)-3-(4''-carbamoyl-1''-pyridinium)-2-oxapropane dichloride or 2-(hydroxyiminomethyl)-1-methylpyridinium iodide); Mus musculus [Kovarik 2004]
- stephaoxocanidine; Equus caballus [Loizzo 2008]
- Succinylcholine; Homo sapiens [Cengiz 2002]
- sulfoglucobrassicin (an alkaloid isolated from Isatis tinctoria); Equus caballus [Ahmad 2008]
- Tabun; Equus caballus, Homo sapiens, Oryza sativa [Brown 1981, Jun 2008, Mohammed 2017, Corbin 2018]
- Tabun (i.e. N,N-dimethylamido-O-ethyl cyanophosphate); Homo sapiens [Zorbaz 2018]
- Tabun (tabun-inhibited enzymes are reactivated by K074, K075, and K114, kinetics, overview); Homo sapiens [Calic 2008]
- Tabun (the most potent reactivators of tabun-inhibited BChE are 1,1'-(2,2'-oxybis(ethane-2,1-diyl))bis(4-hydroxyiminomethyl pyridinium) bromide and 4-carbamoyl-1-(2-(2-(4-(hydroxyiminomethyl)pyridinium-1-yl)ethoxy)ethyl)pyridinium bromide. Reactivation by these oximes (1 mM) reaches about 50% of control activity after 20 min, however, reactivation stops at 70%); Homo sapiens [Kovarik 2010]
- tacrine; Equus caballus, Homo sapiens, Sus scrofa [Pan 2008, Loizzo 2008, Korabecny 2010, Huang 2010, Chen 2011, Nachon 2013, Saxena 2018, Wieckowska 2015, Liu 2017, Kosak 2018, Ali 2017]
- tacrine (50% inhibition at 47 nM); Homo sapiens [Luo 2005]
- tacrine (inhibition in the nanomolar range); Homo sapiens [Giacobini 2003]
- tacrine (reversible inhibitor); Dugesia japonica [Hagstrom 2017]
- tacrine (tacrine has similar inhibition potencies against BChE and AChE); Homo sapiens [Yang 2017]
- tacrine-caffeic acid hybrid; Equus caballus [Sultana 2017]
- taspine (isolated from Thymus vulgaris essential oil); Equus caballus [Loizzo 2008]
- tazettine; Equus caballus [Loizzo 2008]
- terpinen-4-ol (isolated from Melaleuca atlernifolia); Equus caballus [Loizzo 2008]
- tert-butyl 10H-phenothiazine-10-carboxylate; Homo sapiens [Darvesh 2008]
- testolactone; Equus caballus [Al-Aboudi 2008]
- testosterone; Equus caballus [Al-Aboudi 2008]
- tetra monoisopropyl pyrophosphomide (50% inhibition at 0.055 mM); Homo sapiens [Mehrani 2004]
- tetra(monoisopropyl) diphosphortetramide (i.e. iso-OMPA); Homo sapiens [Geyer 2008]
- tetra(monoisopropyl)diphosphortetramide (irreversible); Homo sapiens, Sus scrofa [Saxena 2018]
- tetra(monoisopropyl)diphosphotetramide (isoOMPA); Diopatra neapolitana [Mennillo 2017]
- tetrabutylammonium (competitive); Gallus gallus [Saeed 1980]
- tetraethylammonium; Homo sapiens [Masson 2001]
- tetraisopropyl diphosphoramide; Chironomus riparius [Perez 2013]
- tetraisopropyl diphosphoramide (complete inhibition at 0.02 mM); Homo sapiens, Mus musculus [Dingova 2014]
- tetraisopropyl diphosphoramide (i.e. iso-OMPA); Mytilus edulis, Homo sapiens [Brown 2003, Garcia-Ayllon 2001]
- tetraisopropyl diphosphoramide (i.e. iso-OMPA, cholinesterase from large fish is more sensitive to inhibition); Parophrys vetulus [Rodriguez-Fuentes 2008]
- tetraisopropyl diphosphoramide (i.e. iso-OMPA, cholinesterase from male fish is more sensitive to inhibition); Pleuronichthys verticalis [Rodriguez-Fuentes 2008]
- tetraisopropyl phosphoramide (iso Ompa); Trichinella spiralis, Gallus gallus [DeVos 1992, Treskatis 1992]
- tetraisopropyl pyrophosphoramide (irreversible inhibition); Lumbriculus variegatus [Chuiko 2011]
- tetraisopropyldiphosphoramide (iso-OMPA, 98% inhibition at 0.04 mM after 10 min); Macaca mulatta [Cohen 2004]
- tetraisopropylpyrophosphoramide (iso-OMPA, enzyme BChE is selectively and completely inhibited); Sparus aurata [Albendin 2017]
- Tetramethylammonium; Homo sapiens [Masson 2001]
- thioflavin T (binding structure from analysis of the crystal structure, PDB ID 6ESY, inhibition kinetics and thermodynamics, overview); Homo sapiens [Meirer 2016]
- thiomethylcyclosarin; Equus caballus [Mohammed 2017]
- thiomethylsarin; Equus caballus [Mohammed 2017]
- thiomethylsoman; Equus caballus [Mohammed 2017]
- thioridazine (0.0054 mM, 10% inhibition); Homo sapiens [Bailey 2005]
- thymohydroquinone (isolated from Thymus vulgaris essential oil); Equus caballus [Loizzo 2008]
- Thymol (27.6% inhibition at 1 mM); Equus caballus [Orhan 2008c]
- Thymol (isolated from Thymus vulgaris essential oil); Equus caballus [Loizzo 2008]
- thymoquinone (isolated from Thymus vulgaris essential oil); Equus caballus [Loizzo 2008]
- tolserine; Equus caballus [Loizzo 2008]
- tolserine (native enzyme, 50% inhibition at 50 nM, recombinant enzyme, 50% inhibition at 80 nM); Homo sapiens [Cerasoli 2005]
- tolserine N-dimethyl ammonium bromide (native enzyme, 50% inhibition at 44 nM, recombinant enzyme, 50% inhibition at 45 nM); Homo sapiens [Cerasoli 2005]
- Toluene (reversible); Equus caballus [Järv 1982]
- trans-anethole (identified compound of Pimpinella anisodes, IC50: 209.6 microgram/ml); Equus caballus [Menichini 2009]
- trimedoxime; Homo sapiens [Zorbaz 2018]
- Triton X-100 (competitive inhibition); Rattus norvegicus [Boeck 2002]
- Triton X-100 (inhibition above 0.01 mM); Rattus norvegicus [Yildiz 2004]
- umbelliferone (54.3% inhibition at 1 mM); Equus caballus [Orhan 2008b]
- umbelliferone (isolated from Angelica decursiva); Equus caballus [Ali 2017]
- undulatine; Equus caballus [Loizzo 2008]
- vaganine A; Equus caballus [Loizzo 2008]
- Vanillin (8.5% inhibition at 1 mM); Equus caballus [Orhan 2008c]
- vanilloloside; Equus caballus [Jung 2010]
- VX (nerve agent) (a nerve agent); Homo sapiens [Jun 2008]
- xanthostigmine; Homo sapiens [Piazzi 2007]
- xanthostigmine (three-dimensional model of the quaternary complex between BuChE and xanthostigmine); Homo sapiens [Rizzo 2009]
- Zn2+; Pecten jacobaeus [Stefano 2008]
- Zn2+ (1-2 mM, 10% activation, inhibitory above); Homo sapiens [Mehrani 2004]

Ki:
- detailed inhibition kinetics; Homo sapiens [Gholivand 2008]
- inhibition kinetcis; Homo sapiens [Kamal 2007]
- inhibition kinetics; Homo sapiens, Mus musculus, Equus caballus, Dugesia japonica, Canis lupus familiaris [Bartling 2007, Bosak 2008, Yuecel 2008, Al-Aboudi 2008, Ali 2018, Hagstrom 2017, Altaf 2018, Xiao 2017]
- inhibition kinetics and modelling; Homo sapiens [Walsh 2007]
- inhibition kinetics of enzymes from different populations, inhibition type, overview; Todarodes pacificus, Berryteuthis magister [Rozengart 2017]
- inhibition kinetics, overview; Pseudopleuronectes yokohamae, Homo sapiens [Jung 2007, Groner 2007]
- inhibition kinetics, thermodynamic analysis of binding, overview; Homo sapiens, Rattus norvegicus [Kosak 2018]
- inhibition kinetics, value of carbamoylation inhibition; Equus caballus [Zdrazilova 2006]
- kinetics of BChE inhibition; Equus caballus [Terali 2018]
- ligand dissociation constants and inhibition kinetics; Homo sapiens [Meirer 2016]
- molecular mechanics calculations and inhibition kinetics, overview; Homo sapiens [Darvesh 2008]
- specificity of diverse reversible sulfonium inhibitors, overview; Equus caballus, Berryteuthis magister [Rozengart 2007]
- 0.00000043 mM for tacrine (pH 8.0, 22°C); Sus scrofa [Saxena 2018]
- 0.00000088 mM for eserine (22°C); Homo sapiens [Cerasoli 2005]
- 0.00000174 mM for eserine (22°C); Homo sapiens [Cerasoli 2005]
- 0.0000071 mM for ethyl carbamoyl (22°C); Homo sapiens [Cerasoli 2005]
- 0.000008 mM for tacrine (pH 8.0, 22°C); Homo sapiens [Saxena 2018]
- 0.00001069 mM for tacrine (pH 7.0, 30°C); Homo sapiens [Yang 2017]
- 0.0000152 mM for phenethyl cymserine (22°C); Homo sapiens [Cerasoli 2005]
- 0.000023 mM for ethyl carbamoyl (22°C); Homo sapiens [Cerasoli 2005]
- 0.000028 mM for paraoxon (pH 7.6); Pseudopleuronectes yokohamae [Jung 2007]
- 0.0000356 mM for phenethyl cymserine (22°C); Homo sapiens [Cerasoli 2005]
- 0.000043 mM for diazepam; Equus caballus [Zhan 2005, Chiou 2005]
- 0.00005 mM for ethopropazine (pH 8.0, 25°C); Equus caballus [Yuecel 2008]
- 0.00005 mM for tetra(monoisopropyl)diphosphortetramide (pH 8.0, 22°C); Homo sapiens [Saxena 2018]
- 0.000051 mM for ethopropazine (pH 8.0, 22°C); Homo sapiens [Saxena 2018]
- 0.00006 mM for tetra(monoisopropyl)diphosphortetramide (pH 8.0, 22°C); Sus scrofa [Saxena 2018]
- 0.000073 mM for tolserine (22°C); Homo sapiens [Cerasoli 2005]
- 0.00009 mM for tolserine N-dimethyl ammonium bromide (22°C); Homo sapiens [Cerasoli 2005]
- 0.00011 mM for amlodipine; Equus caballus [Zhan 2005]
- 0.00011 mM for amlodipine besylate; Equus caballus [Chiou 2005]
- 0.00012 mM for methyl green (25°C, pH 8.0); Homo sapiens [Kucukkilinc 2005]
- 0.000139 mM for tolserine (22°C); Homo sapiens [Cerasoli 2005]
- 0.000166 mM for ethopropazine (pH 8.0, 23°C); Homo sapiens [Darvesh 2004]
- 0.00018 mM for nile blue (pH 8.0, 25°C); Equus caballus [Yuecel 2008]
- 0.00019 mM for ethopropazine (pH 8.0, 22°C); Sus scrofa [Saxena 2018]
- 0.00023 mM for 1,2-dimethyl-beta-carbolin-2-ium iodide (pH and temperature not specified in the publication); Equus caballus [Torres 2012]
- 0.00028 mM for malachite green (25°C, pH 8.0); Homo sapiens [Kucukkilinc 2005]
- 0.0003 mM for Chlordiazepoxide; Equus caballus [Zhan 2005]
- 0.0003 mM for chlordiazepoxide HCl; Equus caballus [Chiou 2005]
- 0.000306 mM for iprobenfos (pH 7.6, mean value of different animal muscle samples, overview); Pseudopleuronectes yokohamae [Jung 2007]
- 0.0004 mM for propidium (pH 8.0, 22°C); Homo sapiens [Saxena 2018]
- 0.00041 mM for methyl green (pH 8.0, 25°C); Equus caballus [Yuecel 2008]
- 0.00043 mM for propidium (pH and temperature not specified in the publication); Homo sapiens [Meirer 2016]
- 0.00044 mM for meldola blue (pH 8.0, 25°C); Equus caballus [Yuecel 2008]
- 0.00046 mM for malachite green (pH 8.0, 25°C); Equus caballus [Yuecel 2008]
- 0.00046 mM for pyridostigmine bromide (22°C); Homo sapiens [Cerasoli 2005]
- 0.0006 mM for 2-(diethylamino)ethyl 10H-phenothiazine-10-carboxylate (23°C); Homo sapiens [Darvesh 2008]
- 0.0006 mM for neostigmine; Vigna radiata var. radiata [Riov 1973]
- 0.000616 mM for pyridostigmine bromide (22°C); Homo sapiens [Cerasoli 2005]
- 0.000637 mM for 2-ethyl-1-methyl-beta-carbolin-2-ium iodide (pH and temperature not specified in the publication); Equus caballus [Torres 2012]
- 0.00064 mM for 7(R,S)-1-benzyl-4-[(5,6-dimethoxy-1-indanon)-2-yl]methylpiperidine hydrochloride (pH 8, 25°C); Equus caballus [Saxena 2003]
- 0.00065 mM for 2-(1-pyrrolidinyl)ethyl phenothiazine carbamate (23°C); Homo sapiens [Darvesh 2008]
- 0.000655 mM for phenserine (22°C); Homo sapiens [Cerasoli 2005]
- 0.0007 mM for 2-nitrophenyl butylcarbamate (pH 7.0, 25°C, selectivity for EC 3.1.1.8 over EC 3.1.1.7 is 0.04); Equus caballus [Lin 2005]
- 0.00074 mM for 3-(diethylamino)propyl 10H-phenothiazine-10-carboxylate (23°C); Homo sapiens [Darvesh 2008]
- 0.00075 mM for simvastatin; Equus caballus [Zhan 2005, Chiou 2005]

References:
[Reiner 1995] Reiner, E.; Simeon-Rudolf, V.; Skrinjaric-Spoljar, M. Catalytic properties and distribution profiles of paraoxonase and cholinesterase phenotypes in human sera (1995), Toxicol. Lett., 82/83, 447-452.
[Riov 1973] Riov, J.; Jaffe, M.J. Cholinesterases from plant tissues (1973), Plant Physiol., 51, 520-528.
[Nagasawa 1976] Nagasawa, T.; Sugisaki, H.; Tani, Y.; Ogata, K. Purification and characterization of butyrylcholine-hydrolyzing enzyme from Pseudomonas polycolor (1976), Biochim. Biophys. Acta, 429, 817-827.
[Saeed 1980] Saeed, A.; De Boeck, St.; Debruyne, I.; Wouters, J.; Stockx, J. Hen's egg yolk cholinesterase (1980), Biochim. Biophys. Acta, 614, 389-399.
[Brown 1981] Brown, S.S.; Kalow, W.; Pilz, W.; Whittaker, M.; Woronick, C.L. The plasma cholinesterase: a new perspective (1981), Adv. Clin. Chem., 22, 1-123.
[Järv 1982] Järv, J.; Speek, M. Reversible inhibition of butyrylcholinesterase with aromatic hydrocarbons (1982), Biochim. Biophys. Acta, 706, 174-178.
[DeVos 1992] DeVos, T.; Dick, T.A. Characterization of cholinesterases from the parasitic nematode Trichinella spiralis (1992), Comp. Biochem. Physiol. C, 103, 129-134.
[Treskatis 1992] Treskatis, S.; Ebert, C.; Layer, P.G. Butyrylcholinesterase from chicken brain is smaller than that from serum: its purification, glycosylation, and membrane association (1992), J. Neurochem., 58, 2236-2247.
[Primo-Parmo 1997] Primo-Parmo, S.L.; Lightstone, H.; La Du, B.N. Characterization of an unstable variant (BChE115D) of human butyrylcholinesterase (1997), Pharmacogenetics, 7, 27-34.
[Cohen 2004] Cohen, O.; Kronman, C.; Velan, B.; Shafferman, A. Amino acid domains control the circulatory residence time of primate acetylcholinesterases in rhesus macaques (Macaca mulatta) (2004), Biochem. J., 378, 117-128.
[Boeck 2002] Boeck, A.T.; Schopfer, L.M.; Lockridge, O. DNA sequence of butyrylcholinesterase from the rat: expression of the protein and characterization of the properties of rat butyrylcholinesterase (2002), Biochem. Pharmacol., 63, 2101-2110.
[Bar-On 2002] Bar-On, P.; Millard, C.B.; Harel, M.; Dvir, H.; Enz, A.; Sussman, J.L.; Silman, I. Kinetic and structural studies on the interaction of cholinesterases with the anti-Alzheimer drug Rivastigmine (2002), Biochemistry, 41, 3555-3564.
[Kovarik 2004] Kovarik, Z.; Radic, Z.; Berman, H.A.; Simeon-Rudolf, V.; Reiner, E.; Taylor, P. Mutant cholinesterases possessing enhanced capacity for reactivation of their phosphonylated conjugates (2004), Biochemistry, 43, 3222-3229.
[Masson 2001] Masson, P.; Xie, W.; Froment, M.T.; Lockridge, O. Effects of mutations of active site residues and amino acids interacting with the W loop on substrate activation of butyrylcholinesterase (2001), Biochim. Biophys. Acta, 1544, 166-176.
[Saxena 2003] Saxena, A.; Fedorko, J.M.; Vinayaka, C.R.; Medhekar, R.; Radic, Z.; Taylor, P.; Lockridge, O.; Doctor, B.P. Aromatic amino-acid residues at the active and peripheral anionic sites control the binding of E2020 (Aricept) to cholinesterases (2003), Eur. J. Biochem., 270, 4447-4458.
[Cengiz 2002] Cengiz, D.; Cokugras, A.N.; Tezcan, E.F. A new perspective on thermal inactivation kinetics of human serum butyrylcholinesterase (2002), J. Protein Chem., 21, 145-149.
[Brown 2003] Brown, M.; Davies, I.M.; Moffat, C.F.; Redshaw, J.; Craft, J.A. Characterization of choline esterases and their tissue and subcellular distribution in mussel (Mytilus edulis) (2003), Mar. Environ. Res., 57, 155-169.
[Giacobini 2003] Giacobini, E. Cholinesterases: New roles in brain function and in Alzheimer's disease (2003), Neurochem. Res., 28, 515-522.
[Garcia-Ayllon 2001] Garcia-Ayllon, M.S.; Saez-Valero, J.; Munoz-Delgado, E.; Vidal, C.J. Identification of hybrid cholinesterase forms consisting of acetyl- and butyrylcholinesterase subunits in human glioma (2001), Neuroscience, 107, 199-208.
[Yildiz 2004] Yildiz, O.; Bodur, E.; Cokugras, A.N.; Ozer, N. Partial purification and characterization of soluble isoform of butyrylcholinesterase from rat intestine (2004), Protein J., 23, 143-151.
[Bailey 2005] Bailey, D.N.; Briggs, J.R. Studies of the inhibition of serum pseudocholinesterase activity in vitro by commonly used drugs (2005), Am. J. Clin. Pathol., 124, 226-228.
[Kucukkilinc 2005] Kucukkilinc, T.; Ozer, I. Inhibition of human plasma cholinesterase by malachite green and related triarylmethane dyes: mechanistic implications (2005), Arch. Biochem. Biophys., 440, 118-122.
[Darvesh 2004] Darvesh, S.; McDonald, R.S.; Penwell, A.; Conrad, S.; Darvesh, K.V.; Mataija, D.; Gomez, G.; Caines, A.; Walsh, R.; Martin, E. Structure-activity relationships for inhibition of human cholinesterases by alkyl amide phenothiazine derivatives (2004), Bioorg. Med. Chem., 13, 211-222.
[Zhan 2005] Zhan, C.G.; Gao, D. Catalytic mechanism and energy barriers for butyrylcholinesterase-catalyzed hydrolysis of cocaine (2005), Biophys. J., 89, 3863-3872.
[Cerasoli 2005] Cerasoli, D.M.; Griffiths, E.M.; Doctor, B.P.; Saxena, A.; Fedorko, J.M.; Greig, N.H.; Yu, Q.S.; Huang, Y.; Wilgus, H.; Karatzas, C.N.; Koplovitz, I.; Lenz, D.E. In vitro and in vivo characterization of recombinant human butyrylcholinesterase (Protexia) as a potential nerve agent bioscavenger (2005), Chem. Biol. Interact., 157-158, 363-365.
[Lin 2005] Lin, G.; Lee, Y.R.; Liu, Y.C.; Wu, Y.G. Ortho effects for inhibition mechanisms of butyrylcholinesterase by o-substituted phenyl N-butyl carbamates and comparison with acetylcholinesterase, cholesterol esterase, and lipase (2005), Chem. Res. Toxicol., 18, 1124-1131.
[Chiou 2005] Chiou, S.Y.; Lai, G.W.; Tsai, Y.H.; Lee, Y.R.; Lin, L.Y.; Lin, G.L. Kinetics and mechanisms of acetylcholinesterase and butyrylcholinesterase inhibition by cardiovascular drugs and benzodiazepines (2005), J. Chin. Chem. Soc., 52, 843-848.
[Luo 2005] Luo, W.; Yu, Q.s.; Zhan, M.; Parrish, D.; Deschamps, J.R.; Kulkarni, S.S.; Holloway, H.W.; Alley, G.M.; Lahiri, D.K.; Brossi, A.; Greig, N.H. Novel anticholinesterases based on the molecular skeletons of furobenzofuran and methanobenzodioxepine (2005), J. Med. Chem., 48, 986-994.
[Mehrani 2004] Mehrani, H. Simplified procedures for purification and stabilization of human plasma butyrylcholinesterase (2004), Proc. Biochem., 39, 877-882.
[Walsh 2007] Walsh, R.; Martin, E.; Darvesh, S. A versatile equation to describe reversible enzyme inhibition and activation kinetics: modeling beta-galactosidase and butyrylcholinesterase (2007), Biochim. Biophys. Acta, 1770, 733-746.
[Piazzi 2007] Piazzi, L.; Belluti, F.; Bisi, A.; Gobbi, S.; Rizzo, S.; Bartolini, M.; Andrisano, V.; Recanatini, M.; Rampa, A. Cholinesterase inhibitors: SAR and enzyme inhibitory activity of 3-[omega-(benzylmethylamino)alkoxy]xanthen-9-ones (2007), Bioorg. Med. Chem., 15, 575-585.
[Bajgar 2007] Bajgar, J.; Bartosova, L.; Kuca, K.; Jun, D.; Fusek, J. Changes of cholinesterase activities in the rat blood and brain after sarin intoxication pretreated with butyrylcholinesterase (2007), Drug Chem. Toxicol., 30, 351-359.
[Rozengart 2007] Rozengart, E.V.; Basova, N.E.; Suvorov, A.A. How thionphosphonates inhibit activity of different cholinesterases (2007), J. Evol. Biochem. Physiol., 43, 164-173.
[Jung 2007] Jung, J.H.; Addison, R.F.; Shim, W.J. Characterization of cholinesterases in marbled sole, Limanda yokohamae, and their inhibition in vitro by the fungicide iprobenfos (2007), Mar. Environ. Res., 63, 471-478.
[Groner 2007] Groner, E.; Ashani, Y.; Schorer-Apelbaum, D.; Sterling, J.; Herzig, Y.; Weinstock, M. The kinetics of inhibition of human acetylcholinesterase and butyrylcholinesterase by two series of novel carbamates (2007), Mol. Pharmacol., 71, 1610-1617.
[Kamal 2007] Kamal, M.A.; Klein, P.; Luo, W.; Li, Y.; Holloway, H.W.; Tweedie, D.; Greig, N.H. Kinetics of human serum butyrylcholinesterase inhibition by a novel experimental alzheimer therapeutic, dihydrobenzodioxepine cymserine (2007), Neurochem. Res., 33, 745-753.
[Stefano 2008] Stefano, B.; Ilaria, C.; Silvano, F. Cholinesterase activities in the scallop Pecten jacobaeus: characterization and effects of exposure to aquatic contaminants (2008), Sci. Total Environ., 392, 99-109.
[Bartling 2007] Bartling, A.; Worek, F.; Szinicz, L.; Thiermann, H. Enzyme-kinetic investigation of different sarin analogues reacting with human acetylcholinesterase and butyrylcholinesterase (2007), Toxicology, 233, 166-172.
[Zdrazilova 2006] Zdrazilova, P.; Stepankova, S.; Komersova, A.; Vranova, M.; Komers, K.; Cegan, A. Kinetics of 13 new cholinesterase inhibitors (2006), Z. Naturforsch. C, 61, 611-617.
[Bosak 2008] Bosak, A.; Gazic, I.; Vinkovic, V.; Kovarik, Z. Amino acid residues involved in stereoselective inhibition of cholinesterases with bambuterol (2008), Arch. Biochem. Biophys., 471, 72-76.
[Yuecel 2008] Yuecel, Y.Y.; Tacal, O.; Ozer, I. Comparative effects of cationic triarylmethane, phenoxazine and phenothiazine dyes on horse serum butyrylcholinesterase (2008), Arch. Biochem. Biophys., 478, 201-205.
[Pan 2008] Pan, L.; Tan, J.H.; Hou, J.Q.; Huang, S.L.; Gu, L.Q.; Huang, Z.S. Design, synthesis and evaluation of isaindigotone derivatives as acetylcholinesterase and butyrylcholinesterase inhibitors (2008), Bioorg. Med. Chem. Lett., 18, 3790-3793.
[Calic 2008] Calic, M.; Bosak, A.; Kuca, K.; Kovarik, Z. Interactions of butane, but-2-ene or xylene-like linked bispyridinium para-aldoximes with native and tabun-inhibited human cholinesterases (2008), Chem. Biol. Interact., 175, 305-308.
[Geyer 2008] Geyer, B.C.; Woods, R.R.; Mor, T.S. Increased organophosphate scavenging in a butyrylcholinesterase mutant (2008), Chem. Biol. Interact., 175, 376-379.
[Jun 2008] Jun, D.; Musilova, L.; Kuca, K.; Kassa, J.; Bajgar, J. Potency of several oximes to reactivate human acetylcholinesterase and butyrylcholinesterase inhibited by paraoxon in vitro (2008), Chem. Biol. Interact., 175, 421-424.
[Grigoryan 2008b] Grigoryan, H.A.; Hambardzumyan, A.A.; Mkrtchyan, M.V.; Topuzyan, V.O.; Halebyan, G.P.; Asatryan, R.S. alpha,beta -Dehydrophenylalanine choline esters, a new class of reversible inhibitors of human acetylcholinesterase and butyrylcholinesterase (2008), Chem. -Biol. Interact., 171, 108-116.
[Rizzo 2009] Rizzo, S.; Cavalli, A.; Ceccarini, L.; Bartolini, M.; Belluti, F.; Bisi, A.; Andrisano, V.; Recanatini, M.; Rampa, A. Structure-activity relationships and binding mode in the human acetylcholinesterase active site of pseudo-irreversible inhibitors related to xanthostigmine (2009), ChemMedChem, 4, 670-679.
[Loizzo 2008] Loizzo, M.R.; Tundis, R.; Menichini, F.; Menichini, F. Natural products and their derivatives as cholinesterase inhibitors in the treatment of neurodegenerative disorders: an update (2008), Curr. Med. Chem., 15, 1209-1228.
[Rodriguez-Fuentes 2008] Rodriguez-Fuentes, G.; Armstrong, J.; Schlenk, D. Characterization of muscle cholinesterases from two demersal flatfish collected near a municipal wastewater outfall in Southern California (2008), Ecotoxicol. Environ. Saf., 69, 466-471.
[Ahmad 2008] Ahmad, I.; Fatima, I. Butyrylcholinesterase, lipoxygenase inhibiting and antifungal alkaloids from Isatis tinctoria (2008), J. Enzyme Inhib. Med. Chem., 23, 313-316.
[Ahmed 2008] Ahmed, M.; Batista, J.; Rocha, T.; Mazzanti, C.M.; Hassan, W.; Morsch, V.M.; Loro, V.L.; Thome, G.; Schetinger, M.R. Comparative study of the inhibitory effect of antidepressants on cholinesterase activity in Bungarus sindanus (krait) venom, human serum and rat striatum (2008), J. Enzyme Inhib. Med. Chem., 23, 912-917.
[Al-Aboudi 2008] Al-Aboudi, A.; Odeh, H.; Khalid, A.; Naz, Q.; Choudhary, M.I. Butyrylcholinesterase inhibitory activity of testosterone and some of its metabolites (2008), J. Enzyme Inhib. Med. Chem., 24, 553-558.
[Darvesh 2008] Darvesh, S.; Darvesh, K.V.; McDonald, R.S.; Mataija, D.; Walsh, R.; Mothana, S.; Lockridge, O.; Martin, E. Carbamates with differential mechanism of inhibition toward acetylcholinesterase and butyrylcholinesterase (2008), J. Med. Chem., 51, 4200-4212.
[Orhan 2008a] Orhan, I.; Kartal, M.; Tosun, F.; Sener, B. Screening of various phenolic acids and flavonoid derivatives for their anticholinesterase potential (2008), Z. Naturforsch. C, 62, 829-832.
[Gholivand 2008] Gholivand, K.; Alizadehgan, A.M.; Mojahed, F.; Dehghan, G.; Mohammadirad, A.; Abdollahi, M. Some new carbacylamidophosphates as inhibitors of acetylcholinesterase and butyrylcholinesterase (2008), Z. Naturforsch. C, 63, 241-250.
[Orhan 2008b] Orhan, I.; Tosun, F.; Sener, B. Coumarin, anthroquinone and stilbene derivatives with anticholinesterase activity (2008), Z. Naturforsch. C, 63, 366-370.
[Orhan 2008c] Orhan, I.; Kartal, M.; Kan, Y.; Sener, B. Activity of essential oils and individual components against acetyl- and butyrylcholinesterase (2008), Z. Naturforsch. C, 63, 547-553.
[Jung 2010] Jung, H.A.; Jung, Y.J.; Hyun, S.K.; Min, B.S.; Kim, D.W.; Jung, J.H.; Choi, J.S. Selective cholinesterase inhibitory activities of a new monoterpene diglycoside and other constituents from Nelumbo nucifera stamens (2010), Biol. Pharm. Bull., 33, 267-272.
[Katalinic 2010] Katalinic, M.; Rusak, G.; Domacinovic Barovic, J.; Sinko, G.; Jelic, D.; Antolovic, R.; Kovarik, Z. Structural aspects of flavonoids as inhibitors of human butyrylcholinesterase (2010), Eur. J. Med. Chem., 45, 186-192.
[Menichini 2009] Menichini, F.; Tundis, R.; Loizzo, M.; Bonesi, M.; Marrelli, M.; Statti, G.; Menichini, F.; Conforti, F. Acetylcholinesterase and butyrylcholinesterase inhibition of ethanolic extract and monoterpenes from Pimpinella anisoides V Brig. (Apiaceae) (2009), Fitoterapia, 80, 297-300.
[Chuiko 2011] Chuiko, G.; Lapkina, L.; Podgornaya, V. Substrate-inhibitory analysis of the cholinesterase in the freshwater oligochaete Lumbriculus variegatus (O.F. Mueller, 1773; Lumbriculidae, Oligochaeta) (2011), Biochem. Syst. Ecol., 39, 169-174.
[Frasco 2010] Frasco, M.F.; Erzen, I.; Stojan, J.; Guilhermino, L. Localization and properties of cholinesterases in the common prawn (Palaemon serratus): A kinetic-histochemical study (2010), Biol. Bull., 218, 1-5.
[Korabecny 2010] Korabecny, J.; Musilek, K.; Holas, O.; Binder, J.; Zemek, F.; Marek, J.; Pohanka, M.; Opletalova, V.; Dohnal, V.; Kuca, K. Synthesis and in vitro evaluation of N-alkyl-7-methoxytacrine hydrochlorides as potential cholinesterase inhibitors in Alzheimer disease (2010), Bioorg. Med. Chem. Lett., 20, 6093-6095.
[Huang 2010] Huang, L.; Luo, Z.; He, F.; Lu, J.; Li, X. Synthesis and biological evaluation of a new series of berberine derivatives as dual inhibitors of acetylcholinesterase and butyrylcholinesterase (2010), Bioorg. Med. Chem., 18, 4475-4484.
[Chen 2011] Chen, X.; Tikhonova, I.G.; Decker, M. Probing the mid-gorge of cholinesterases with spacer-modified bivalent quinazolinimines leads to highly potent and selective butyrylcholinesterase inhibitors (2011), Bioorg. Med. Chem., 19, 1222-1235.
[Kovarik 2010] Kovarik, Z.; Katalinic, M.; Sinko, G.; Binder, J.; Holas, O.; Jung, Y.; Musilova, L.; Jun, D.; Kuca, K. Pseudo-catalytic scavenging: Searching for a suitable reactivator of phosphorylated butyrylcholinesterase (2010), Chem. Biol. Interact., 187, 167-171.
[Dingova 2014] Dingova, D.; Leroy, J.; Check, A.; Garaj, V.; Krejci, E.; Hrabovska, A. Optimal detection of cholinesterase activity in biological samples: Modifications to the standard Ellmans assay (2014), Anal. Biochem., 462, 67-75.
[Perez 2013] Perez, J.; Monteiro, M.S.; Quintaneiro, C.; Soares, A.M.; Loureiro, S. Characterization of cholinesterases in Chironomus riparius and the effects of three herbicides on chlorpyrifos toxicity (2013), Aquat. Toxicol., 144-145, 296-302.
[Nachon 2013] Nachon, F.; Carletti, E.; Ronco, C.; Trovaslet, M.; Nicolet, Y.; Jean, L.; Renard, P.Y. Crystal structures of human cholinesterases in complex with huprine W and tacrine: elements of specificity for anti-Alzheimers drugs targeting acetyl- and butyryl-cholinesterase (2013), Biochem. J., 453, 393-399.
[Yoon 2013] Yoon, Y.K.; Ali, M.A.; Wei, A.C.; Choon, T.S.; Khaw, K.Y.; Murugaiyah, V.; Osman, H.; Masand, V.H. Synthesis, characterization, and molecular docking analysis of novel benzimidazole derivatives as cholinesterase inhibitors (2013), Bioorg. Chem., 49, 33-39.
[Vinsova 2014] Vinsova, J.; Kratky, M.; Komloova, M.; Dadapeer, E.; Stepankova, S.; Vorcakova, K.; Stolarikova, J. Diethyl 2-(phenylcarbamoyl)phenyl phosphorothioates: synthesis, antimycobacterial activity and cholinesterase inhibition (2014), Molecules, 19, 7152-7168.
[Torres 2012] Torres, J.M.; Lira, A.F.; Silva, D.R.; Guzzo, L.M.; SantAnna, C.M.; Kuemmerle, A.E.; Rumjanek, V.M. Structural insights into cholinesterases inhibition by harmane beta-carbolinium derivatives: A kinetics-molecular modeling approach (2012), Phytochemistry, 81, 24-30.
[Meirer 2016] Meirer, K.; Glatzel, D.; Kretschmer, S.; Wittmann, S.K.; Hartmann, M.; Bloecher, R.; Angioni, C.; Geisslinger, G.; Steinhilber, D.; Hofmann, B.; Fuerst, R.; Proschak, E. Design, synthesis and cellular characterization of a dual inhibitor of 5-lipoxygenase and soluble epoxide hydrolase (2016), Molecules, 22, 45.
[Saxena 2018] Saxena, A.; Belinskaya, T.; Schopfer, L.M.; Lockridge, O. Characterization of butyrylcholinesterase from porcine milk (2018), Arch. Biochem. Biophys., 652, 38-49 .
[Ali 2018] Ali, M.Y.; Seong, S.H.; Jung, H.A.; Jannat, S.; Choi, J.S. Kinetics and molecular docking of dihydroxanthyletin-type coumarins from Angelica decursiva that inhibit cholinesterase and BACE1 (2018), Arch. Pharm. Res., 41, 753-764 .
[Hagstrom 2017] Hagstrom, D.; Hirokawa, H.; Zhang, L.; Radic, Z.; Taylor, P.; Collins, E.S. Planarian cholinesterase in vitro characterization of an evolutionarily ancient enzyme to study organophosphorus pesticide toxicity and reactivation (2017), Arch. Toxicol., 91, 2837-2847 .
[Sultana 2017] Sultana, N.; Sarfraz, M.; Tanoli, S.T.; Akram, M.S.; Sadiq, A.; Rashid, U.; Tariq, M.I. Synthesis, crystal structure determination, biological screening and docking studies of N1-substituted derivatives of 2,3-dihydroquinazolin-4(1H)-one as inhibitors of cholinesterases (2017), Bioorg. Chem., 72, 256-267 .
[Wieckowska 2015] Wieckowska, A.; Wieckowski, K.; Bajda, M.; Brus, B.; Salat, K.; Czerwinska, P.; Gobec, S.; Filipek, B.; Malawska, B. Synthesis of new N-benzylpiperidine derivatives as cholinesterase inhibitors with beta-amyloid anti-aggregation properties and beneficial effects on memory in vivo (2015), Bioorg. Med. Chem., 23, 2445-2457 .
[Liu 2017] Liu, Z.; Fang, L.; Zhang, H.; Gou, S.; Chen, L. Design, synthesis and biological evaluation of multifunctional tacrine-curcumin hybrids as new cholinesterase inhibitors with metal ions-chelating and neuroprotective property (2017), Bioorg. Med. Chem., 25, 2387-2398 .
[Mohammed 2017] Mohammed, A.; Sneathen, J.; Frojen, S.G.; Kuo, L.; Dupureur, C.M. Stereospecific cholinesterase inhibition by O,S-diethylphenylphosphonothioate (2017), Bioorg. Med. Chem., 25, 3053-3058 .
[Corbin 2018] Corbin, J.M.; Kailemia, M.J.; Cadieux, C.L.; Alkanaimsh, S.; Karuppanan, K.; Rodriguez, R.L.; Lebrilla, C.B.; Cerasoli, D.M.; McDonald, K.A.; Nandi, S. Purification, characterization, and N-glycosylation of recombinant butyrylcholinesterase from transgenic rice cell suspension cultures (2018), Biotechnol. Bioeng., 115, 1301-1310 .
[Yang 2017] Yang, S.H.; Sun, Q.; Xiong, H.; Liu, S.Y.; Moosavi, B.; Yang, W.C.; Yang, G.F. Discovery of a butyrylcholinesterase-specific probe via a structure-based design strategy (2017), Chem. Commun. (Camb.), 53, 3952-3955 .
[Mennillo 2017] Mennillo, E.; Casu, V.; Tardelli, F.; De Marchi, L.; Freitas, R.; Pretti, C. Suitability of cholinesterase of polychaete Diopatra neapolitana as biomarker of exposure to pesticides In vitro characterization (2017), Comp. Biochem. Physiol. C, 191, 152-159 .
[Altaf 2018] Altaf, A.A.; Hamayun, M.; Lal, B.; Tahir, M.N.; Holder, A.A.; Badshah, A.; Crans, D.C. Ferrocene-based anilides synthesis, structural characterization and inhibition of butyrylcholinesterase (2018), Dalton Trans., 47, 11769-11781 .
[Albendin 2017] Albendin, G.; Arellano, J.M.; Manuel-Vez, M.P.; Sarasquete, C.; Arufe, M.I. Characterization and in vitro sensitivity of cholinesterases of gilthead seabream (Sparus aurata) to organophosphate pesticides (2017), Fish Physiol. Biochem., 43, 455-464 .
[Terali 2018] Terali, K.; Dalmizrak, O.; Hoti, Q.; Ozer, N. Evaluation of the inhibitory effect of abamectin on mammalian butyrylcholinesterase enzyme kinetic and molecular docking studies (2018), J. Environ. Sci. Health B, 8, 1-6 .
[Rozengart 2017] Rozengart, E.; Yagodina, O.; Basova, N.; Saakov, V. Substrate-inhibitor specificity of cholinesterase and monoamine oxydase from optic ganglia of the pacific squid Todarodes pacificus and commander squid Berryteuthis magister (2017), J. Evol. Biochem. Physiol., 53, 111-122 .
[Zorbaz 2018] Zorbaz, T.; Malinak, D.; Marakovic, N.; Macek Hrvat, N.; Zandona, A.; Novotny, M.; Skarka, A.; Andrys, R.; Benkova, M.; Soukup, O.; Katalinic, M.; Kuca, K.; Kovarik, Z.; Musilek, K. Pyridinium oximes with ortho-positioned chlorine moiety exhibit improved physicochemical properties and efficient reactivation of human acetylcholinesterase inhibited by several nerve agents (2018), J. Med. Chem., 61, 10753-10766 .
[Kosak 2018] Kosak, U.; Brus, B.; Knez, D.; Zakelj, S.; Trontelj, J.; Pislar, A.; Sink, R.; Jukic, M.; Zivin, M.; Podkowa, A.; Nachon, F.; Brazzolotto, X.; Stojan, J.; Kos, J.; Coquelle, N.; Salat, K.; Colletier, J.P.; Gobec, S. The magic of crystal structure-based inhibitor optimization development of a butyrylcholinesterase inhibitor with picomolar affinity and in vivo activity (2018), J. Med. Chem., 61, 119-139 .
[Xiao 2017] Xiao, Q.; Zhou, H.; Wei, H.; Du, H.; Tan, W.; Zhan, Y.; Pistolozzi, M. A new method to characterize the kinetics of cholinesterases inhibited by carbamates (2017), J. Pharm. Biomed. Anal., 144, 175-182 .
[Ali 2017] Ali, M.Y.; Seong, S.H.; Reddy, M.R.; Seo, S.Y.; Choi, J.S.; Jung, H.A. Kinetics and molecular docking studies of 6-formyl umbelliferone isolated from Angelica decursiva as an inhibitor of cholinesterase and BACE1 (2017), Molecules, 22, 1604-1616 .